# PYK2 (PTK2 protein tyrosine kinase 2 beta)

Organism: Mus musculus
Source: Phospho.ELM

Substrates and sites (2):
- Asap1 (ArfGAP with SH3 domain, ankyrin repeat and PH domain1): Y308 QLDPKEVGGLYVASRANSSRR; PMID 12771146
- Ptk2b (PTK2 protein tyrosine kinase 2 beta): Y402 SESCSIESDIYAEIPDETLRR; PMID 12514172, 11420674
